A lipid-related gene of Macaca mulatta (LIPID MAPS Proteome Database).

Together, these records describe HSD11B2, hydroxysteroid (11-beta) dehydrogenase 2 (Macaca mulatta).